Relations of Homo sapiens URI1 in PhosphoSitePlus, through Pathway Commons

URI1 has its phosphorylation controlled by PRKACA [PMID 17936702, 18669648, 19276368, 20071362, 20363803, 20736484 and 19 more]; RPS6KB1 [PMID 17936702, 18669648, 19276368, 20071362, 20363803, 20736484 and 19 more].